# The Photo-Switchable Interaction Regulated K+ Transmembrane Transport (PSI-KTT) Family (TC 1.D.337)

Transporter Classification Database family. Class 1: Channels/Pores; subclass 1.D: Non-Ribosomally Synthesized Channels.

The Photo-Switchable Interaction Regulated

K+ Transmembrane Transport (PSI-KTT) Family

Li et al. 2025 presented an azobenzene-incorporated single-chain random heteropolymers (RHPs)-derived biomimetic K+ channel P3, which can switch between three ion transport states ("ON," "Partially OFF," and "Totally OFF") in both liposomes and cancer cells. The conformational adjustments of P3 activated by light-modulating two groups of supramolecular interactions ((1) hydrogen bonding and π-π interactions; (2) host-guest interactions) realize these switches, resembling the protein mechanisms that govern activity. Underlying molecular mechanisms are the photoisomerization of azobenzene moieties in P3 and their complexation with β-cyclodextrin (β-CD), enabling the exploit of a "one stone (azobenzene moiety), two birds (supramolecular interactions)" strategy. Mechanistic investigations demonstrate that P3-induced substantial K+ efflux (a 50% drop within just 4 min) causes endoplasmic reticulum (ER) stress, intriguing Ca2+ sparks, enhanced reactive oxygen species (ROS), and finally severe mitochondria-dependent apoptosis. This NCP-like channel (P3) is expected to provide new opportunities for a deeper understanding of the internal mechanisms of NCPs, as well as for treating cancer and other diseases (Li et al. 2025).